Recognition of microorganisms and induction of innate immune responses in Drosophila
Extracellular and intracellular pathogen recognition by Drosophila PGRP-LE and PGRP-LC. Shoichiro Kurata. Int Immunol. 2010 Mar;22(3):143-148. PMC2829096, F2

Recognition of microorganisms and induction of innate immune responses in Drosophila. (A) The primary humoral response, i.e. activation of the proPO cascade leading to melanization, is induced by the cleavage of proPO to PO by a serine protease, proPO-activating enzyme (PPAE). (B) A constitutive hemolymph protein, PGRP-LE, binds to monomeric and polymeric DAP-type peptidoglycans (PGNs), which are components of many Gram-negative and some Gram-positive bacteria, and activates the proPO cascade upstream of PPAE. PGRP-LE is also involved in activating the secondary humoral response, the imd pathway-dependent induction of antibacterial peptides. (C) Membrane PGRP-LC is also required for monomeric and polymeric DAP-type peptidoglycan-mediated activation of the imd pathway. (D) PGRP-SA in the hemolymph is involved in the recognition of Gram-positive bacteria with Lys-type peptidoglycans and is required for activation of the Toll pathway in cooperation with GNBP1. PGRP-SD has some redundant functions with PGRP-SA and GNBP1. (E) GNBP3 is involved in yeast-mediated activation of the Toll pathway. (F) The activation of the Toll pathway is mediated by its active ligand, Spz, cleaved from pro-Spz by the serine protease cascade, including the SPE, Spheroide, Spirit, Sphinx, Persephone, ModSP and Grass. (G) In addition to the extracellular functions, PGRP-LE induces anti-microbial peptides through the imd pathway and autophagy in the cytoplasm. Signaling via the Toll or imd pathway activates NF-κB and subsequent transcription of genes for anti-microbial peptides such as Drosomycin and Diptericin.

Automatic matches of the figure's words to Drosophila melanogaster gene names (unchecked): PGRP-SA, PGRP-SD, GNBP1, GNBP3, spirit, PGRP-LE, modSP, grass, SPE, spz, PGRP-LC, imd
